Ortholog: 3-isopropylmalate/methylthioalkylmalate dehydrogenase
KEGG ortholog K21360
Symbol: MAM-D, IMDH3
EC: 1.1.1.85, 1.1.1.-

## Reactions catalysed
* (2R,3S)-3-Isopropylmalate + NAD+ <=> (2S)-2-Isopropyl-3-oxosuccinate + NADH + H+ (R04426)
* 3-(2'-Methylthio)ethylmalic acid + NAD+ <=> 2-Oxo-5-methylthiopentanoic acid + CO2 + NADH + H+ (R08621)
* 3-(3'-Methylthio)propylmalic acid + NAD+ <=> 2-Oxo-6-methylthiohexanoic acid + CO2 + NADH + H+ (R08625)
* 3-(4'-Methylthio)butylmalic acid + NAD+ <=> 2-Oxo-7-methylthioheptanoic acid + CO2 + NADH + H+ (R08629)
* 3-(5'-Methylthio)pentylmalic acid + NAD+ <=> 2-Oxo-8-methylthiooctanoic acid + CO2 + NADH + H+ (R08636)
* 3-(6'-Methylthio)hexylmalic acid + NAD+ <=> 2-Oxo-9-methylthiononanoic acid + CO2 + NADH + H+ (R08642)
* 3-(7'-Methylthio)heptylmalic acid + NAD+ <=> 2-Oxo-10-methylthiodecanoic acid + CO2 + NADH + H+ (R08646)
* (2R,3S)-3-Isopropylmalate + NAD+ <=> 4-Methyl-2-oxopentanoate + CO2 + NADH + H+ (R10052)

## Pathways
* Valine, leucine and isoleucine biosynthesis (map00290)
* Glucosinolate biosynthesis (map00966)
* Metabolic pathways (map01100)
* Biosynthesis of secondary metabolites (map01110)
* 2-Oxocarboxylic acid metabolism (map01210)

## Functional classification
* Enzymes > 1. Oxidoreductases > 1.1  Acting on the CH-OH group of donors > 1.1.1  With NAD+ or NADP+ as acceptor > 1.1.1.85  3-isopropylmalate dehydrogenase

## Genes in model organisms
* Arabidopsis thaliana (thale cress): IMD1

## Cross-references
* GO: 0003862 0103093

## References
* He Y et al. A redox-active isopropylmalate dehydrogenase functions in the biosynthesis of glucosinolates and leucine in Arabidopsis. Plant J 60:679-90 (2009) doi:10.1111/j.1365-313X.2009.03990.x
